Reaction: FADH2 (MNXM1105762) + (3R)-hydroxyhexadecanoyl-CoA (MNXM1106167) + 2 H(+) (MNXM1) = hexadecanoyl-CoA (MNXM1106160) + FAD (MNXM1364149) + H2O (WATER)
Mass and charge balanced.

The same reaction in each source database:
- BiGG: Flavin adenine dinucleotide reduced + 3-hydroxyhexadecanoylcoa = Flavin adenine dinucleotide oxidized + H2O H2O + Palmitoyl-CoA (n-C16:0CoA)

Names: Fatty Acid Beta Oxidation (C16->C16Oh), Mitochondrial

Source identifiers: BiGG FAOXC16C16OHm
MetaNetX MNXR157364
